3,5,7,9,11,13,15,17,19-Nonaoxo-eicosanoyl-[acp] <=> 7,9,12-Decaketide intermediate 1
KEGG reaction R09260

## Equation
3,5,7,9,11,13,15,17,19-Nonaoxo-eicosanoyl-[acp] <=> 7,9,12-Decaketide intermediate 1

## Compounds
  3,5,7,9,11,13,15,17,19-Nonaoxo-eicosanoyl-[acp] (C12354, C20H21O10SR)
  7,9,12-Decaketide intermediate 1 (C18330, C20H21O10SR)

## Substrate-product pairs
  3,5,7,9,11,13,15,17,19-Nonaoxo-eicosanoyl-[acp] / 7,9,12-Decaketide intermediate 1 (RC02545)

## Pathways
  Biosynthesis of type II polyketide backbone (map01056)
  Metabolic pathways (map01100)
  Biosynthesis of secondary metabolites (map01110)

## Modules
  Type II polyketide backbone biosynthesis, acyl-CoA + malonyl-CoA => polyketide (M00778)

## Comment
  min PKS or KR
